Caption: Sec14 and coordination of lipid metabolism with membrane trafficking. A DAG-requiring vesicle formation pathway is sensitive to flux through the cytidine-diphosphate (CDP)-choline pathway activity because PtdCho production via this mechanism occurs at the expense of DAG. Sec14 surveys flux by binding (sensing) the newly synthesized PtdCho (i.e. the accessible PtdCho pool). Sec14p initiates heterotypic exchange reactions and stimulates PtdIns-4-phosphate production by the Pik1p PtdIns 4-OH kinase. In a single vesicle budding pathway model, PIP substitutes for DAG in promoting vesicle budding. Alternatively, in a model where there are two pathways for vesicle budding, the two modes are distinguished by their threshold requirements for DAG and PtdIns-4-phosphate. Sec14p inactivation compromises both vesicle budding pathways. The activity of multiple pathways for vesicle formation in the yeast TGN/endosomal system is well-established []. Negative regulators of Sec14p-dependent vesicle budding pathways are highlighted in red -- including the proteins identified by loss-of-function ‘bypass Sec14p’ mutations (choline kinase, Cki1p; the choline-phosphate cytidylyltransferase, Pct1p; choline phosphotransferase, Cpt1p, the PtdIns-4-phosphatase Sac1p, the oxysterol binding protein Kes1p). Positive regulators of Sec14p-dependent vesicle budding pathways are highlighted in blue. The interface between these two opposing is regulated by Sec14p-mediated heterotypic phopsholipid exchange (purple).
Paper: The Sec14-superfamily and mechanisms for crosstalk between lipid metabolism and lipid signaling. Vytas A. Bankaitis, et al. Trends Biochem Sci. ;35(3):150-160. PMC2834860, F4
Pathway figure: Sec14 and coordination of lipid metabolism with membrane trafficking
